Reactions of EC class 1.3.98 outside named pathways (BKMS-react)

1. C-terminal [mycofactocin precursor peptide]-glycyl-L-valyl-L-tyrosine + S-Adenosyl-L-methionine <=> C-terminal [mycofactocin precursor peptide]-glycyl-L-valyl-4-[2-aminoethenyl]phenol + CO2 + 5'-Deoxyadenosine + L-Methionine
   enzyme: [mycofactocin precursor peptide]-tyrosine decarboxylase (EC 1.3.98.7)
   note: natural substrates, generic, protein
   ids: BRENDA BR53216
2. (S)-dihydroorotate + O2 = orotate + H2O2
   enzyme: dihydroorotate dehydrogenase (fumarate) (EC 1.3.98.1)
   note: natural substrates
   ids: SABIO-RK 485; BRENDA BS258661
3. (S)-dihydroorotate + acceptor = orotate + reduced acceptor
   enzyme: dihydroorotate dehydrogenase (fumarate) (EC 1.3.98.1)
   note: natural substrates
   ids: SABIO-RK 1935; BRENDA BS258663
4. L-dihydroorotate + FMN = orotate + FMNH2
   enzyme: dihydroorotate dehydrogenase (fumarate) (EC 1.3.98.1)
   note: natural substrates
   ids: SABIO-RK 10404; BRENDA BS413428
5. Bilirubin + Oxidised coenzyme F420-(gamma-Glu)n <=> Biliverdin + Reduced coenzyme F420-(gamma-Glu)n
   enzyme:  (EC 1.3.98)
   note: natural substrates, polymer
   ids: 
6. S-adenosyl-L-methionine + cytosyl-beta-D-glucuronate + reduced flavodoxin = cytosyl-alpha-L-arabinopyranose + CO2 + 5'-deoxyadenosine + L-methionine + oxidized flavodoxin + H+
   enzyme:  (EC 1.3.98)
   note: natural substrates, generic
   ids: MetaCyc RXN-15942
7. harderoheme IV + H2O2 = protoheme + CO2 + H2O
   enzyme: hydrogen peroxide-dependent heme synthase (EC 1.3.98.5)
   note: natural substrates
   ids: BRENDA BS446281
8. C-terminal [mycofactocin precursor peptide MftA]-glycyl-L-valyl-L-tyrosine + S-adenosyl-L-methionine = C-terminal [mycofactocin precursor peptide MftA]-glycyl-L-valyl-4-[2-aminoethenyl]phenol + CO2 + 5'-deoxyadenosine + L-methionine
   enzyme: [mycofactocin precursor peptide]-tyrosine decarboxylase (EC 1.3.98.7)
   note: natural substrates, generic
   ids: BRENDA BS458587
9. 7-chloro-5a,11a-dehydrotetracycline + reduced 7,8-didemethyl-8-hydroxy-5-deazariboflavin = 7-chlorotetracycline + oxidized 7,8-didemethyl-8-hydroxy-5-deazariboflavin
   enzyme: 5a,11a-dehydrotetracycline reductase (EC 1.3.98.4)
   note: natural substrates, generic
   ids: BRENDA BS436277
10. dihydroorotate + acceptor = orotate + reduced acceptor
   enzyme: dihydroorotate dehydrogenase (fumarate) (EC 1.3.98.1)
   note: natural substrates, generic
   ids: BRENDA BS258769